Eif3i (MGI:MGI:1860763)
GO-CAM causal activity model. Organism: Mus musculus.

Other statements:
- Eif3i (part of eukaryotic translation initiation factor 3 complex, eIF3m) [direct assay: PMID 24003236]